TRNA-queuosine biosynthesis in Nitrosomonas europaea (strain ATCC 19718 / CIP 103999 / KCTC 2705 / NBRC 14298)

Class: tRNA modification

Member: S-adenosylmethionine:tRNA ribosyltransferase-isomerase, gene queA (NE1140), UniProt Q82VF1, EC 2.4.99.17
  7-aminomethyl-7-carbaguanosine(34) in tRNA + S-adenosyl-L-methionine = epoxyqueuosine(34) in tRNA + adenine + L-methionine + 2 H(+) [RHEA:32155]
  Location: Cytoplasm
  Evidence for the pathway: by sequence model
Member: NADPH-dependent 7-cyano-7-deazaguanine reductase, gene queF (NE2285), UniProt Q82SM6, EC 1.7.1.13
  7-aminomethyl-7-carbaguanine + 2 NADP(+) = 7-cyano-7-carbaguanine + 2 NADPH + 3 H(+) [RHEA:13409]
  Location: Cytoplasm
  Function: Catalyzes the NADPH-dependent reduction of 7-cyano-7-deazaguanine (preQ0) to 7-aminomethyl-7-deazaguanine (preQ1).
  Evidence for the pathway: by sequence model
Member: Queuine tRNA-ribosyltransferase, gene tgt (NE1141), UniProt Q82VF0, EC 2.4.2.29
  7-aminomethyl-7-carbaguanine + guanosine(34) in tRNA = 7-aminomethyl-7-carbaguanosine(34) in tRNA + guanine [RHEA:24104]
  Cofactors: Zn(2+)
  Function: Catalyzes the base-exchange of a guanine (G) residue with the queuine precursor 7-aminomethyl-7-deazaguanine (PreQ1) at position 34 (anticodon wobble position) in tRNAs with GU(N) anticodons (tRNA-Asp, -Asn, -His and -Tyr). Catalysis occurs through a double-displacement mechanism. The nucleophile active site attacks the C1' of nucleotide 34 to detach the guanine base from the RNA, forming a covalent enzyme-RNA intermediate. The proton acceptor active site deprotonates the incoming PreQ1, allowing a nucleophilic attack on the C1' of the ribose to form the product. After dissociation, two additional enzymatic reactions on the tRNA convert PreQ1 to queuine (Q), resulting in the hypermodified nucleoside queuosine (7-(((4,5-cis-dihydroxy-2-cyclopenten-1-yl)amino)methyl)-7-deazaguanosine).
  Evidence for the pathway: by sequence model
